Pathway figure: Proposed pathway for activation of apoptosis after XIAP silencing
Paper: Identification of hub genes associated with RNAi-induced silencing of XIAP through targeted proteomics approach in MCF7 cells. Mehdi Agha Gholizadeh, et al. Cell Biosci. 2020;10:78. PMC7291505, F6

Caption: Proposed pathway for activation of apoptosis after XIAP silencing. Association of XIAP in the MAP-kinase signaling pathway is demonstrated in cancer
